Organism: Pseudomonas aeruginosa PAO1
Location: Cytoplasmic Membrane
General function: transport

Protein: probable permease of ABC transporter (PA5095)